EC 5.3.99.11: 2-keto-myo-inositol isomerase (BRENDA)
Reaction: 2,4,6/3,5-pentahydroxycyclohexanone = 2D-2,3,5/4,6-pentahydroxycyclohexanone
Class: Isomerases > Intramolecular oxidoreductases > Other intramolecular oxidoreductases
Synonyms: 2KMI isomerase, inosose isomerase, IolI
MetaCyc pathways: myo-, chiro- and scyllo-inositol degradation

Protein:
- Bacillus subtilis [Yoshida 2006]
- iolI (P42419); Bacillus subtilis, Bacillus subtilis 168 [Zhang 2002]

Natural substrates and products:
- 2,4,6/3,5-pentahydroxycyclohexanone -> 2D-2,3,5/4,6-pentahydroxycyclohexanone (2,4,6/3,5-pentahydroxycyclohexanone i.e. (2R,3S,4s,5R,6S)-2,3,4,5,6-pentahydroxycyclohexanone i.e. scyllo-inosose. The enzyme is part of the myo-inositol/D-chiro-inositol degradation pathway leading to acetyl-CoA); Bacillus subtilis, Bacillus subtilis 168 [Zhang 2002]

Substrates and products:
- 2,4,6/3,5-pentahydroxycyclohexanone -> 2D-2,3,5/4,6-pentahydroxycyclohexanone; Bacillus subtilis, Bacillus subtilis 168 [Zhang 2002]
- 2-oxo-myo-inositol <=> 1-oxo-D-chiroinositol; Bacillus subtilis [Yoshida 2006]

Function:
- physiological function (the enzyme is part of the myo-inositol/D-chiro-inositol degradation pathway leading to acetyl-CoA); Bacillus subtilis [Zhang 2002]

Crystal structure:
- crystals of SeMet-derivatized enzyme are grown in hanging drops containing 1.501.75 M ammonium sulphate, 0.050 M Tris buffer, pH 8.00, 0.10 M sodium chloride, 1.0m EDTA, and 3.0 mM dithiothreitol. Crystal structure at 1.6 A resolution; Bacillus subtilis [Zhang 2002]

Cloning:
- expressed in Escherichia coli BL21(DE3) cells; Bacillus subtilis [Yoshida 2006]

Names used:
- 2KMI isomerase; Bacillus subtilis [Zhang 2002]
- inosose isomerase; Bacillus subtilis [Yoshida 2006, Zhang 2002]
- IolI; Bacillus subtilis [Yoshida 2006, Zhang 2002]

References:
[Yoshida 2006] Yoshida, K.; Yamaguchi, M.; Morinaga, T.; Ikeuchi, M.; Kinehara, M.; Ashida, H. Genetic modification of Bacillus subtilis for production of D-chiro-inositol, an investigational drug candidate for treatment of type 2 diabetes and polycystic ovary syndrome (2006), Appl. Environ. Microbiol., 72, 1310-1315.
[Zhang 2002] Zhang, R.G.; Dementieva, I.; Duke, N.; Collart, F.; Quaite-Randall, E.; Alkire, R.; Dieckman, L.; Maltsev, N.; Korolev, O.; Joachimiak, A. Crystal structure of Bacillus subtilis ioli shows endonuclase IV fold with altered Zn binding (2002), Proteins, 48, 423-426.